Automatic matches of the figure's words to Homo sapiens gene names (unchecked): FH, CLEC4D, MCIDAS, GSK3B, MAS1, PIK3CA, PIK3CB, PIK3CD, PIK3CG, PIK3R3, PIK3R4, PIK3R5, PIK3R6, PIK3R1, PIK3R2, AKT1, AKT2, AKT3, GABPA, NFE2L2, NOS3, ENO4

Caption: Schematic diagram of PI3K/AKT pathway. The → indicates activation or induction. In blood vessels, Mas promotes a variety of beneficial cardiovascular outcomes via the activation of the PI3K/AKT signaling pathway. Activation of the PI3K/AKT signaling pathway promotes the phosphorylation of GSK3β and inhibits apoptosis through increasing the expression of Mcl. Besides, the PI3K/AKT pathway plays an antioxidant role by increasing Nrf2 protein levels in the nucleus. Moreover, eNOS phosphorylation is regulated by PI3K/AKT to initiate NO synthesis.
Paper: Research Progress on Signaling Pathway-Associated Oxidative Stress in Endothelial Cells. Ying Liang, et al. Oxid Med Cell Longev. 2017;2017:7156941. PMC5414589, F3
Pathway figure: PI3K/AKT pathway
